Organism: Escherichia coli O6:H1 (strain CFT073 / ATCC 700928 / UPEC)

Member: Protein HemY, gene hemY (c4721), UniProt P0ACB8
  Location: Cell inner membrane; Multi-pass membrane protein
  Function: Involved in a late step of protoheme IX synthesis.

Sub-pathway: protoheme from protoporphyrin-IX
Step 1 of 1: Ferrochelatase, gene hemH (c0595), UniProt Q8FK83, EC 4.98.1.1
  heme b + 2 H(+) = protoporphyrin IX + Fe(2+) [RHEA:22584]
  Location: Cytoplasm
  Evidence for the pathway: by sequence model

Pathway: protoheme biosynthesis (porphyrin-containing compound metabolism) in Escherichia coli O6:H1 (strain CFT073 / ATCC 700928 / UPEC).
